efhc2 (ZFIN:ZDB-GENE-031001-10)
Organism: Danio rerio
Type: Gene Ontology causal activity model

Annotated activities:
- efhc2 acts causally upstream of or within multi-ciliated epithelial cell differentiation [PMID 30349665]
- efhc2 acts causally upstream of or within specification of pronephric distal tubule identity [PMID 30349665]